MNXR146747: toluene, ferredoxin:oxygen oxidoreductase

Reaction: a reduced ferredoxin [iron-sulfur] cluster (MNXM169) + O2 (MNXM735438) + toluene (MNXM889) = an oxidized ferredoxin [iron-sulfur] cluster (MNXM178) + benzyl alcohol (MNXM562) + H2O (WATER)
Not balanced or not checked.
EC numbers: 1.14.13.-; 1.14.15.-

The same reaction in each source database:
- ModelSEED rxn11959 (toluene, ferredoxin:oxygen oxidoreductase; R02550; toluene/o-xylene monooxygenase): H2O + Phenylcarbinol + Oxidizedferredoxin = O2 + 2 H+ + Toluol + Reducedferredoxin
